EC 1.14.13.130: pyrrole-2-carboxylate monooxygenase (BRENDA)

Hormann, K; Andreesen, J.R. Purification and characterization of a pyrrole-2-carboxylate oxygenase from Arthrobacter strain Py (1994), Biol. Chem. Hoppe-Seyler, 375, 211-218.
Organisms: Arthrobacter sp., Arthrobacter sp. Py1
Natural substrates and products: pyrrole-2-carboxylate + NADH + H+ + O2 -> 5-hydroxypyrrole-2-carboxylate + NAD+ + H2O (the enzyme initiates the degradation of pyrrole-2-carboxylate. Growth on pyrrole-2-carboxylate as the sole source of carbon, nitrogen and energy) [Arthrobacter sp., Arthrobacter sp. Py1]
Substrates and products: pyrrole-2-carboxylate + NADH + H+ + O2 -> 5-hydroxypyrrole-2-carboxylate + NAD+ + H2O (no activity with NADPH. Narrow substrate specificity. Besides pyrrole-2-carboxylate, only pyrrole, pyrrole-2-aldehyde, and indole-2-carboxylate stimulate the oxygen consumption at a very low rate) [Arthrobacter sp., Arthrobacter sp. Py1]
Cofactors: FAD (flavoprotein. Contains 2.7-3.6 mol of FAD per mol of enzyme) [Arthrobacter sp.]; NADH (no activity with NADPH) [Arthrobacter sp.]
Inhibitors (-): 5,5'-dithiobis(2-nitrobenzoic acid) (0.5 mM, 87% loss of activity) [Arthrobacter sp.]; Cu+ (0.001-0.01 mM, 93% loss of activity) [Arthrobacter sp.]; Hg2+ (0.01-0.1 mM, 96% loss of activity) [Arthrobacter sp.]; no inhibition by 1 mM EDTA or 1 mM arsenite [Arthrobacter sp.]
Function: physiological function (the enzyme initiates the degradation of pyrrole-2-carboxylate. Growth on pyrrole-2-carboxylate as the sole source of carbon, nitrogen and energy) [Arthrobacter sp.]
Expression: up-regulated (activity is induced by wrowth on pyrrole-2-carboxylate as the sole source of carbon, nitrogen and energy) [Arthrobacter sp.]
Source tissue: culture condition:pyrrole-2-carboxylate-grown cell [Arthrobacter sp.]
Subunits: x * 60000, SDS-PAGE [Arthrobacter sp.]
Molecular weight: 60000 Da (x * 60000, SDS-PAGE) [Arthrobacter sp.]; 160000 Da (gel filtration) [Arthrobacter sp.]
pH optimum: 7.5-9 [Arthrobacter sp.]
pH range: 7.2-9.5 (pH 7.2: 65% of maximal activity, pH 9.5: 68% of maximal activity) [Arthrobacter sp.]
pI: 4.6 [Arthrobacter sp.]
Stability: FAD and dithioerythritol stabilize enzyme activity during purification [Arthrobacter sp.]
Storage: -20°C, several months, stable [Arthrobacter sp.]
Purification: FAD and dithioerythritol stabilize enzyme activity during purification [Arthrobacter sp.]

Becker, D.; Schräder, T.; Andreesen, J.R. Two-component flavin-dependent pyrrole-2-carboxylate monooxygenase from Rhodococcus sp. (1997), Eur. J. Biochem., 249, 739-747.
Organisms: Rhodococcus sp.
Natural substrates and products: pyrrole-2-carboxylate + NADH + H+ + O2 -> 5-hydroxypyrrole-2-carboxylate + NAD+ + H2O (the enzyme initiates the degradation of pyrrole-2-carboxylate. Growth on pyrrole-2-carboxylate as the sole source of carbon, nitrogen and energy)
Substrates and products: no enzymatic activity is detected with the analogous aromatic heterocyclic compounds furan-2-carboxylate and furan-3-carboxylate, and thiophene-2-carboxylate and thiophene-3-carboxylate (0.25 mM). Pyrrole, proline, indole, and indole-2-carboxylate (each 0.25 mM) do not serve as a substrate or effector of NADH oxidation for pyrrole-2-carboxylate monooxygenase. Chlorinated phenols and 4-hydroxyphenylacetate, which are substrates for the structurally related two-component flavin aromatic monooxygenases isolated from different sources, do not affect NADH oxidation or oxygen consumption catalyzed by pyrrole-2-carboxylate monooxygenase; pyrrole-2-carboxylate + NADH + H+ + O2 -> 5-hydroxypyrrole-2-carboxylate + NAD+ + H2O (no activity with NADPH; product: the product is unstable. A conversion of 5-hydroxypyrrole-2-carboxylate to 2-oxoglutarate seems to be possible by spontaneous and/or enzyme catayzed hydrolytic reactions)
Cofactors: FAD (flavoprotein, no activity with FMN. Half-maximum velocity is obtained at FAD concentration of 0.015 mM); NADH (no activity with NADPH)
Metals and ions: Co2+ (2 mM, activity increases about 50%); Mn2+ (2 mM, activity increases about 50%); no positive effect is observed if 0.02 mM Fe2+ is added to the reaction mixture
Inhibitors (-): 5,5'-dithiobis(2-nitrobenzoic acid) (0.1 mM, 5 min incubation, complete inactivation); bathophenanthroline disulfonic acid (0.005 mM, 5 min incubation, 75% loss of activity); Cu2+ (1 mM, 5 min incubation, complete inactivation); Zn2+ (1 mM, 5 min incubation, complete inactivation)
KM: 0.024 mM for pyrrole-2-carboxylate (pH 7.5, 30°C); 0.061 mM for O2 (pH 7.5, 30°C); 0.094 mM for NADH (pH 7.5, 30°C)
Specific activity: 1.82 µmol/min/mg (pH 7.5, 30°C)
Function: physiological function (the enzyme initiates the degradation of pyrrole-2-carboxylate. Growth on pyrrole-2-carboxylate as the sole source of carbon, nitrogen and energy)
Source tissue: culture condition:pyrrole-2-carboxylate-grown cell
Subunits: the enzyme consists of two protein components, the reductase component and the oxygenase component. The reductase is a monomer (18700 Da, mass spectrometry) and the oxygenase is a trimer (3 * 54000, mass spectrometry, gel filtration)
Molecular weight: 54000 Da (the enzyme consists of two protein components, the reductase component and the oxygenase component. The reductase is a monomer (18700 Da, mass spectrometry) and the oxygenase is a trimer (3 * 54000, mass spectrometry, gel filtration)); 150000 Da (oxygenase component, gel filtration. The enzyme consists of two protein components, the reductase component and the oxygenase component. The reductase is a monomer (18700 Da, mass spectrometry) and the oxygenase is a trimer (3 * 54000, mass spectrometry, gel filtration))
pH optimum: 7.5
Temperature optimum: 35 °C
Purification: purification of reductase component and oxygenase component